Zbtb32: innate immunity interactions
Curated in InnateDB. Organism: Mus musculus.

Stat4 interacts with Zbtb32 (physical association; Zbtb32 dna). chromatin immunoprecipitation assay, natural killer cell, spleen, PMID 24747678
Stat4 interacts with Zbtb32 (transcriptional regulation; Zbtb32 dna). chromatin immunoprecipitation array, CD4-positive helper T cell, PMID 19710469
Zbtb32 interacts with Irf8 (physical association; Zbtb32 dna). chromatin immunoprecipitation array, macrophage, ascites, PMID 21731497